22R-Hydroxylase pathway
Oxysterols as lipid mediators: Their biosynthetic genes, enzymes and metabolites. William J. Griffiths, et al. Prostaglandins Other Lipid Mediat. 2020 Apr;147:106381. PMC7081179, F7

Candidate Homo sapiens genes, from OCR of the figure and alias matching: CYP11A1
